fatty acid elongation -- saturated

Organism: Escherichia coli K-12 MG1655
Source: EcoCyc 27.1

Identifier: FASYN-ELONG-PWY
Pathway class: Fatty Acid Biosynthesis
Part of: superpathway of fatty acid biosynthesis I (E. coli)
Linked pathways: superpathway of fatty acid biosynthesis initiation
Evidence: experimental
References: PMID 22042840, 24147979

Summary:
This pathway shows the reactions that constitute one turn of a cycle that lengthens the chain of an acyl-ACP molecule by two carbons. The pathway is fed acetoacetyl-ACP (see Pathway superpathway of fatty acid biosynthesis initiation) which is a substrate of the second reaction shown here. The products of multiple turns of this cycle that are drawn off to become components of fatty acid-containing compounds such as phospholipids, lipid A, and lipoproteins are the saturated fatty acids, lauric (dodecanoic), myristic (tetradecanoic), palmitic (hexadecanoic), and stearic (octadecanoic) acids. E. coli also contains unsaturated fatty acids. These are formed by a pathway (see (5Z)-dodecenoate biosynthesis I) that branches at the level of the 10-carbon intermediate. [PMID 14527277] [PMID 8246839]. The final step of the cycle, the reductase, once thought to be catalyzed by two enzymes, has been shown to be catalyzed by a single enzyme, FabI, that can use either NADH or NADPH as a cofactor. However, the activity with NADH was over 17-fold higher than with NADPH [PMID 9022698], thus the designation of the E. coli enzyme as EC 1.3.1.9.

Of the four reactions involved in a cycle of fatty-acid elongation, two are catalyzed by more that one enzyme. These function preferentially on substrates of different chain length. They also act differentially on saturated and unsaturated substrates [PMID 8910376]. The first reaction in the sequence, the condensation reaction, is catalyzed by three enzymes, FabB, FabF, and FabH. FabH initiates fatty-acid synthesis: it uses only acetyl-ACP as a substrate (see Pathway superpathway of fatty acid biosynthesis initiation) [PMID 14523010]. Only FabB catalyzes one step in the synthesis of unsaturated fatty acids [PMID 11566998] The activity of FabF and hence the fraction of fatty acids that are unsaturated in modultated by temperature. The distribution of the flow of synthesis that proceeds to saturated vs. unsaturated fatty acids is determined by the activities of FabA and FabZ [PMID 8910376].

Reaction steps:
1. a malonyl-[acp] + a 2,3,4-saturated fatty acyl-[acp] + H+ => a holo-[acyl-carrier protein] + a 3-oxoacyl-[acp] + CO2 (EC 2.3.1.179, 2.3.1.41; 3-OXOACYL-ACP-SYNTH-RXN)
   enzyme: β-ketoacyl-ACP synthase, encoded by fabF (b1095); inhibited by cerulenin (irreversible), platensimycin, thiolactomycin, cerulenin; Km a decanoyl-[acp] 11 µM, a hexanoyl-[acyl-carrier-protein] 7.8 µM, a malonyl-[acp] 8.2 µM, malonyl-CoA 600 µM, lauroyl-CoA 25 µM; kcat a malonyl-[acp] 0.029 /s, malonyl-CoA 0.0208333 /s, lauroyl-CoA 0.021 /s; evidence: experimental, PMID 7002930, 9013860, 20018879, 22017312, 16710421, 24641521. Note: The enzyme can also utilize substrates that are CoA thioesters [PMID 20018879, 16710421, 5027749, 22017312]. 14- and 16-residue malonyl-phosphopantetheine peptides were shown to efficiently function as acceptor substrates for FabF [PMID 22017312].   The enzyme was initially purified from E. coli B [PMID 237914].
   enzyme: β-ketoacyl-ACP synthase, encoded by fabB (b2323); inhibited by a holo-[acyl-carrier protein], thiolactomycin, iodoacetamide, cerulenin; evidence: experimental, PMID 8910376, 7002930, 16441657, 9013860
2. a 3-oxoacyl-[acp] + NADPH + H+ => a (3R)-3-hydroxyacyl-[acyl-carrier protein] + NADP+ (EC 1.1.1.100; 3-OXOACYL-ACP-REDUCT-RXN)
   enzyme: 3-oxoacyl-[ACP] reductase, encoded by fabG (b1093); evidence: experimental, PMID 14996818
3. a (3R)-3-hydroxyacyl-[acyl-carrier protein] => a trans-2-enoyl-[acyl-carrier protein] + H2O (EC 4.2.1.59; 3-HYDROXYDECANOYL-ACP-DEHYDR-RXN)
   enzyme: 3-hydroxyacyl-[acp] dehydratase, encoded by fabA (b0954); inhibited by 3-decynoyl-N-acetylcysteamine; evidence: experimental, PMID 8910376
   enzyme: (3R)-3-hydroxyacyl-[acyl-carrier protein] dehydratase, encoded by fabZ (b0180); evidence: experimental, PMID 8910376. Note: The reaction was shown to be reversible in an in vitro fatty acid biosynthesis system, but addition of FabI favored completion of the fatty acid elongation cycle [PMID 7592873] (see pathway fatty acid elongation -- saturated).
4. NADPH + a trans-2-enoyl-[acyl-carrier protein] + H+ => a 2,3,4-saturated fatty acyl-[acp] + NADP+ (EC 1.3.1.10, 1.3.1.104, 1.3.1.39; ENOYL-ACP-REDUCT-NADPH-RXN)
   enzyme: enoyl-[acyl-carrier-protein] reductase, encoded by fabI (b1288); inhibited by palmitoyl-CoA; evidence: experimental, PMID 9022698
5. a trans-2-enoyl-[acyl-carrier protein] + NADH + H+ => a 2,3,4-saturated fatty acyl-[acp] + NAD+ (EC 1.3.1.9; ENOYL-ACP-REDUCT-NADH-RXN)
   enzyme: 2,3,4-saturated fatty acyl-[acp]:NAD+ oxidoreductase, encoded by fabI (b1288); activated by N-ethylmaleimide; inhibited by triclosan (irreversible), p-hydroxymercuribenzoate, iodoacetate, a diazaborine (noncompetitive), an acyl-[acp]; evidence: experimental, PMID 8119879. Note: The activity with NADH was over 17-fold higher than with NADPH [PMID 9022698].
   follows step 3

Genes (7): fabF, fabB, fabG, fabA, fabZ, fabI, acpP
